MNXR186282: reaction in the MetaNetX namespace

Reaction: 1,2-di-(9Z,12Z-octadecadienoyl)-sn-glycero-3-phosphocholine (MNXM6595) + 2 FERROCYTOCHROME-B5 (MNXM726613) + O2 (MNXM735438) = 2 FERRICYTOCHROME-B5 (MNXM726595) + 1-(9Z,12Z,15Z-octadecatrienoyl)-2-(9Z,12Z-octadecadienoyl)-sn-glycero-3-phosphocholine (MNXM7982) + 2 H2O (WATER)
Not balanced or not checked.

The same reaction in each source database:
- ModelSEED rxn45400: O2 + 2 H+ + 1,2-(9Z,12Z-octadecadienoyl)-sn-glycero-3-phosphocholine + 2 FERROCYTOCHROME-B5 = 2 H2O + 1-18:3-2-18:2-phosphatidylcholine + 2 FERRICYTOCHROME-B5
